Regulon: afsQ1 regulon
Species: Streptomyces coelicolor A3(2)
Database: Abasy Atlas
Regulator gene: SCO4907

Activated targets (18):
- SCO6276, secreted protein: strong evidence
- SCO6275: strong evidence
- SCO6274: weak evidence
- SCO6272: weak evidence
- SCO6271: weak evidence
- SCO4596: strong evidence
- SCO2978: strong evidence
- SCO6288: weak evidence
- SCO6282, 3-oxoacyl-[acyl-carrier protein] reductase: weak evidence
- SCO6283: weak evidence
- SCO6286: weak evidence
- SCO4908: strong evidence
- SCO5881, response regulator: strong evidence
- redD (SCO5877), transcriptional regulator RedD: weak evidence
- SCO4142, phosphate-binding protein precursor: strong evidence
- SCO4768, two-component regulator: strong evidence
- scoT (SCO6287): weak evidence
- SCO6280, regulatory protein: weak evidence

Repressed targets (6):
- SCO2529: strong evidence
- SCO2210, glutamine synthetase: strong evidence
- whiD (SCO4767): strong evidence
- ureA (SCO1236): strong evidence
- glnA (SCO2198), glutamine synthetase I: strong evidence
- SCO5583, ammonium transporter: strong evidence

Targets with no stated sign (20):
- SCO2527: strong evidence
- SCO4777: strong evidence
- SCO3999: strong evidence
- amfC (SCO4184): strong evidence
- SCO1839: strong evidence
- SCO5385: strong evidence
- SCO4561: strong evidence
- leuA (SCO2528): strong evidence
- gap (SCO1947): strong evidence
- rbsA1 (SCO0811): strong evidence
- SCO2473: strong evidence
- SCO0812: strong evidence
- SCO3217, transcriptional regulator: strong evidence
- SCO4683, glutamate dehydrogenase: strong evidence
- SCO4183: strong evidence
- actII-4 (SCO5085), actinorhodin cluster activator protein: strong evidence
- SCO1619: strong evidence
- SCO0674: strong evidence
- SCO2486: strong evidence
- SCO0675: strong evidence
